ARFGEF1 (ADP-ribosylation factor guanine nucleotide-exchange factor 1(brefeldin A-inhibited))
Signalling relations curated in SPIKE. Organism: Homo sapiens.

Member of: GEFs (family)
Interacts with: PTP4A3 (Y2H) [PMID 17145710, 17353931]; FKBP2 (IP) [PMID 16713569]